Pyridoxine 5'-phosphate biosynthesis in Escherichia coli (strain K12)

Class: Cofactor biosynthesis

Sub-pathway: pyridoxine 5'-phosphate from D-erythrose 4-phosphate
Step 1 of 5: D-erythrose-4-phosphate dehydrogenase, gene epd (b2927), UniProt P0A9B6, EC 1.2.1.72
  D-erythrose 4-phosphate + NAD(+) + H2O = 4-phospho-D-erythronate + NADH + 2 H(+) [RHEA:12056] PMID:7751290
  Location: Cytoplasm
  Function: Catalyzes the NAD-dependent conversion of D-erythrose 4-phosphate to 4-phosphoerythronate.
Step 2 of 5: Erythronate-4-phosphate dehydrogenase, gene pdxB (b2320), UniProt P05459, EC 1.1.1.290
  4-phospho-D-erythronate + NAD(+) = (R)-3-hydroxy-2-oxo-4-phosphooxybutanoate + NADH + H(+) [RHEA:18829]
  Location: Cytoplasm
  Function: Catalyzes the oxidation of erythronate-4-phosphate to 3-hydroxy-2-oxo-4-phosphonooxybutanoate.
  Evidence for the pathway: experimental (PMID:8595869)
Step 3 of 5: Phosphoserine aminotransferase, gene serC (b0907), UniProt P23721, EC 2.6.1.52
  O-phospho-L-serine + 2-oxoglutarate = 3-phosphooxypyruvate + L-glutamate [RHEA:14329] PMID:8706854
  4-(phosphooxy)-L-threonine + 2-oxoglutarate = (R)-3-hydroxy-2-oxo-4-phosphooxybutanoate + L-glutamate [RHEA:16573] PMID:8706854
  Cofactors: pyridoxal 5'-phosphate
  Location: Cytoplasm
  Evidence for the pathway: experimental (PMID:2121717)
Step 4 of 5: 4-hydroxythreonine-4-phosphate dehydrogenase, gene pdxA (b0052), UniProt P19624, EC 1.1.1.262
  4-(phosphooxy)-L-threonine + NAD(+) = 3-amino-2-oxopropyl phosphate + CO2 + NADH [RHEA:32275] PMID:15026039
  Cofactors: Zn(2+), Mg(2+), Co(2+)
  Location: Cytoplasm
  Function: Catalyzes the NAD(P)-dependent oxidation of 4-(phosphooxy)-L-threonine (HTP) into 2-amino-3-oxo-4-(phosphooxy)butyric acid which spontaneously decarboxylates to form 3-amino-2-oxopropyl phosphate (AHAP).
  Evidence for the pathway: by sequence model
Step 5 of 5: Pyridoxine 5'-phosphate synthase, gene pdxJ (b2564), UniProt P0A794, EC 2.6.99.2
  3-amino-2-oxopropyl phosphate + 1-deoxy-D-xylulose 5-phosphate = pyridoxine 5'-phosphate + phosphate + 2 H2O + H(+) [RHEA:15265] PMID:10225425
  Location: Cytoplasm
  Function: Catalyzes the complicated ring closure reaction between the two acyclic compounds 1-deoxy-D-xylulose-5-phosphate (DXP) and 3-amino-2-oxopropyl phosphate (1-amino-acetone-3-phosphate or AAP) to form pyridoxine 5'-phosphate (PNP) and inorganic phosphate.
  Evidence for the pathway: experimental (PMID:10225425)
